BioModels BIOMD0000000408: Hettling2011_CreatineKinase

Organism: Oryctolagus
Publication: PMID 21912519
Annotated as: GO:0046034, GO:0006600

This model is from the article:
Analyzing the functional properties of the creatine kinase system with multiscale 'sloppy' modeling.
Hettling H, van Beek JH PLoS Comput Biol.2011 Aug;7(8):e1002130. PMEDID,
Abstract:
In this study the function of the two isoforms of creatine kinase (CK; EC 2.7.3.2) in myocardium is investigated. The 'phosphocreatine shuttle' hypothesis states that mitochondrial and cytosolic CK plays a pivotal role in the transport of high-energy phosphate (HEP) groups from mitochondria to myofibrils in contracting muscle. Temporal buffering of changes in ATP and ADP is another potential role of CK. With a mathematical model, we analyzed energy transport and damping of high peaks of ATP hydrolysis during the cardiac cycle. The analysis was based on multiscale data measured at the level of isolated enzymes, isolated mitochondria and on dynamic response times of oxidative phosphorylation measured at the whole heart level. Using 'sloppy modeling' ensemble simulations, we derived confidence intervals for predictions of the contributions by phosphocreatine (PCr) and ATP to the transfer of HEP from mitochondria to sites of ATP hydrolysis. Our calculations indicate that only 15±8% (mean±SD) of transcytosolic energy transport is carried by PCr, contradicting the PCr shuttle hypothesis. We also predicted temporal buffering capabilities of the CK isoforms protecting against high peaks of ATP hydrolysis (3750 µM*s(-1)) in myofibrils. CK inhibition by 98% in silico leads to an increase in amplitude of mitochondrial ATP synthesis pulsation from 215±23 to 566±31 µM*s(-1), while amplitudes of oscillations in cytosolic ADP concentration double from 77±11 to 146±1 µM. Our findings indicate that CK acts as a large bandwidth high-capacity temporal energy buffer maintaining cellular ATP homeostasis and reducing oscillations in mitochondrial metabolism. However, the contribution of CK to the transport of high-energy phosphate groups appears limited. Mitochondrial CK activity lowers cytosolic inorganic phosphate levels while cytosolic CK has the opposite effect.

Compartments: IMS (size 0.0625) GO:0005758; CYT (size 0.75) GO:0005829; cell (size 1) GO:0005623

Species
- ADPi: in IMS; initial 39; CHEBI:16761; KEGG C00008
- ATPi: in IMS; initial 5626; CHEBI:15422; KEGG C00002
- Cri: in IMS; initial 9789; CHEBI:16919; KEGG C00300
- PCri: in IMS; initial 5711; CHEBI:17287; KEGG C02305
- PCr: in CYT; initial 5710; CHEBI:17287; KEGG C02305
- ADP: in CYT; initial 64; CHEBI:16761; KEGG C00008
- ATP: in CYT; initial 5601; CHEBI:15422; KEGG C00002
- Cr: in CYT; initial 9789; CHEBI:16919; KEGG C00300
- P_ii: in IMS; initial 910; CHEBI:24838
- P_i: in CYT; initial 912; CHEBI:24838

Reactions
1. Jsyn: P_ii + ADPi <=> ATPi
   rate = Vmaxsyn * ADPi * P_ii / (Kadp * Kpi * (1 + ADPi / Kadp + P_ii / Kpi + ADPi * P_ii / (Kadp * Kpi)))
   GO:0006754, GO:0006757
2. J_CK_Mi: ATPi + Cri <=> PCri + ADPi
   rate = j_ck_mi
   EC 2.7.3.2, GO:0004111
3. J_CK_MM: Cr + ATP <=> PCr + ADP
   rate = j_ck_mm
   EC 2.7.3.2, GO:0004111
4. Jhyd_reaction: ATP <=> ADP + P_i
   rate = Jhyd
   EC 3.6.4.1
5. J_diff_Pi: P_ii <=> P_i
   rate = j_diff_pi
   GO:0006817
6. J_diff_Cr: Cri <=> Cr
   rate = j_diff_cr
   GO:0015881
7. J_diff_ADP: ADPi <=> ADP
   rate = j_diff_adp
   GO:0051503, GO:0015866
8. J_diff_PCr: PCri <=> PCr
   rate = j_diff_pcr
   GO:0006810, GO:0015881
9. J_diff_ATP: ATPi <=> ATP
   rate = j_diff_atp
   GO:0015867, GO:0051503, GO:0006810

Rules and equations
- d(tmito)/dt = vatpnorm
- densyn = 1 + ADPi / Kadp + P_ii / Kpi + ADPi * P_ii / (Kadp * Kpi)
- jsyn = Vmaxsyn * ADPi * P_ii / (Kpi * Kadp * densyn)
- vatpnorm = tmito_factor * (Jhyd_test - jsyn) / (Jhyd_test - Jhyd_basis)
- VmaxMif = VmaxMif_full_activity * ck_factor_iaa
- VmaxMMf = VmaxMMf_full_activity * ck_factor_iaa
- VmaxMib = K_CK_eq * KicMi * KdMi * VmaxMif / (KiaMi * KbMi)
- VmaxMMb = K_CK_eq * KicMM * KdMM * VmaxMMf / (KiaMM * KbMM)
- j_diff_pcr = PSmomPCr * (PCri - PCr)
- j_diff_atp = PSmomATP * (ATPi - ATP)
- r_diff_pcr = j_diff_pcr / (j_diff_pcr + j_diff_atp)
- phase = (abs(time - time_Jhyd_step) - floor(abs(time - time_Jhyd_step) / (60 / heartrate_bpm)) * 60 / heartrate_bpm) / (60 / heartrate_bpm)
- fracDia = 1 - fracSysUp - fracSysDown
- VhydAmp_basis = 2 * Jhyd_basis / (fracSysUp + fracSysDown)
- VhydAmp_test = 2 * Jhyd_test / (fracSysUp + fracSysDown)
- j_ck_mi = (VmaxMif * ATPi * Cri / (KiaMi * KbMi) - VmaxMib * ADPi * PCri / (KicMi * KdMi)) / (1 + Cri / KibMi + PCri / KidMi + ATPi * (1 / KiaMi + Cri / (KiaMi * KbMi)) + ADPi * (1 / KicMi + Cri / (KicMi * KibMi) + PCri / (KidMi * KicMi * KdMi / KidMi)))
- j_ck_mm = (VmaxMMf * ATP * Cr / (KiaMM * KbMM) - VmaxMMb * ADP * PCr / (KicMM * KdMM)) / (1 + Cr / KibMM + PCr / KidMM + ATP * (1 / KiaMM + Cr / (KiaMM * KbMM)) + ADP * (1 / KicMM + Cr / (KicMM * KibMM) + PCr / (KidMM * KicMM * KdMM / KidMM)))
- j_diff_adp = PSmomATP * (ADPi - ADP)
- j_diff_pi = PSmomPi * (P_ii - P_i)
- j_diff_cr = PSmomCr * (Cri - Cr)

Parameters
tmito = 0 second; stepsize = 0.001 second; heartrate_bpm = 135 per minute; heartrate_basis = 135 per minute; heartrate_test = 220 per minute; fracSysUp = 0.166667; fracSysDown = 0.166667; time_Jhyd_step = 40 second; Jhyd_test = 627.6 10^-6 mole litre^-1 second^-1; Jhyd_basis = 486.5 10^-6 mole litre^-1 second^-1; last_time_fired = 0 second; Jhyd = 486.5 10^-6 mole litre^-1 second^-1
ck_factor_iaa = 1; ck_factor_ia = 0.0286; tmito_factor = 0; PSmomATP = 13.2948 per second; K_CK_eq = 152; VmaxMif_full_activity = 882.076 10^-6 mole litre^-1 second^-1; VmaxMMf_full_activity = 11441.8 10^-6 mole litre^-1 second^-1; KiaMi = 750 10^-6 mole litre^-1; KbMi = 5200 10^-6 mole litre^-1; KicMi = 204.8 10^-6 mole litre^-1; KdMi = 500 10^-6 mole litre^-1; KibMi = 28800 10^-6 mole litre^-1
KidMi = 1600 10^-6 mole litre^-1; KiaMM = 900 10^-6 mole litre^-1; KbMM = 15500 10^-6 mole litre^-1; KicMM = 222.4 10^-6 mole litre^-1; KdMM = 1670 10^-6 mole litre^-1; KibMM = 34900 10^-6 mole litre^-1; KidMM = 4730 10^-6 mole litre^-1; Vmaxsyn = 1503.74 10^-6 mole litre^-1 second^-1; Kadp = 25 10^-6 mole litre^-1; Kpi = 800 10^-6 mole litre^-1; PSmomPi = 194 per second; PSmomCr = 155 per second
PSmomPCr = 155 per second; pulsatility = 1

Events
- pulsatile_test: when time >= time_Jhyd_step and time - last_time_fired > stepsize and pulsatility = 1, set Jhyd = {(1 - (phase - fracSysUp) / fracSysDown) * VhydAmp_test if phase > fracSysUp and phase <= 1 - fracDia; phase / fracSysUp * VhydAmp_test if phase <= fracSysUp; 0 if phase >= 1 - fracDia; otherwise Jhyd}, last_time_fired = time
- pulsatile_basis: when time < time_Jhyd_step and time - last_time_fired >= stepsize and pulsatility = 1, set Jhyd = {0 if phase <= fracDia; (phase - fracDia) / fracSysDown * VhydAmp_basis if phase > fracDia and phase <= 1 - fracSysUp; (1 - phase) * VhydAmp_basis / fracSysUp if phase > 1 - fracSysUp; otherwise Jhyd}, last_time_fired = time
- nonpulsatile_step: when time >= time_Jhyd_step, set Jhyd = {Jhyd_test if pulsatility = 0; otherwise Jhyd}, heartrate_bpm = heartrate_test, tmito_factor = 1